microRNA: hsa-miR-518a-5p
Species: Mus musculus
Database: miRTarBase
Content: experimentally tested microRNA to target interactions; genes are those of the organism named

Weak evidence from HITS-CLIP聽, PMID 24038734 (1):
Zfp618
